Regulon: Arth_3541 regulon
Organism: Arthrobacter aurescens TC1
Source: RegPrecise 3
Regulator type: Transcription factor
Size: 3 genes in 2 operons
Method: comparative genomics reconstruction; positions are relative to the first gene's start codon
Regulator family: GntR/Others
Regulator locus tag: AAur_0623
Regulog: Arth_3541 - Micrococcineae

Regulated operons:
- Arth_3540-Arth_3542. Site: CAGGTTGTATACAACCCG at -134 (score 5.7). Genes: Arth_3540 (AAur_0621): Major facilitator superfamily transporter; Arth_3542 (AAur_0620): Nitrilase/cyanide hydratase and apolipoprotein N-acyltransferase.
- Arth_3541. Site: CGGGTTGTATACAACCTG at -105 (score 5.7). Genes: Arth_3541 (AAur_0623): Transcriptional regulator, GntR family.
